Possible Homo sapiens genes, matched automatically to the figure's text: ATP8A2, RASA1, RGS6, CAT, CRAT, GLYAT

Caption: Metabolic pathway in the β-cell.
Paper: The effect of unhealthy β-cells on insulin secretion in pancreatic islets. Yang Pu, et al. BMC Med Genomics. 2013;6(Suppl 3):S6-S6. PMC3981690, F1
Pathway figure: Metabolic pathway in the Beta-cell
